SLO1 (SGD:S000028437)
GO-CAM causal activity model. Organism: Saccharomyces cerevisiae S288C.

Annotated activities:
- SLO1 has no recorded molecular function [no data found: GO_REF:0000015]
- SLO1 acts in intracellular protein transport [physical interaction: PMID 12620189]
Other statements:
- SLO1 has no recorded location [no data found: GO_REF:0000015]